# Cyclin
Organism: Homo sapiens
Source: UniProt family, family

Members (33):
1. CABLES1, CABLES2, CCNA1, CCNA2, CCNB1, CCNB2, CCNB3, CCNC, CCND1, CCND2, CCND3, CCNE1, CCNE2, CCNF, CCNG1, CCNG2, CCNH, CCNI, CCNI2, CCNJ, CCNJL, CCNK, CCNL1, CCNL2, CCNO, CCNQ, CCNT1, CCNT2, CCNY, CCNYL1, CCNYL1B, CCNYL2, CCNYL3